Organism: Homo sapiens
Cofactors: Pyridoxal 5'-phosphate
EC: 2.1.2.1
Copies in the complex: 4

Function
Interconversion of serine and glycine.

Reactions catalysed
3-Hydroxy-N6,N6,N6-trimethyl-L-lysine => Glycine + 4-Trimethylammoniobutanal
Tetrahydrofolic acid + L-Serine => 5,10-Methylene-THF + Glycine + Water
L-Serine + Tetrahydrofolic acid <=> Glycine + 5,10-Methylene-THF + Water

Enzyme or complex: Serine hydroxymethyltransferase, cytosolic (SHMT1, UniProt P34896)